Organism: Homo sapiens

Steps in order:

(1) Intrinsic nucleotide exchange on RAS
Reaction: p21 RAS:GDP [plasma membrane] + GTP [cytosol] → GDP [cytosol] + p21 RAS:GTP [plasma membrane]
Inactive RAS:GDP is converted at a low rate to the active GTP-bound state through release of GDP and binding of GTP. This intrinsic GEF activity is weak due to the picomolar affinity of the protein for both nucleotides, but is stimulated by the interaction of RAS proteins with guanine nucleotide exchange factors (Marshall et al, 2012; reviewed in Bourne et al, 1991; Hennig et al, 2015; Pei et al, 2018).
Where:
  p21 RAS:GDP = complex of GDP, mature p21 RAS
  mature p21 RAS = any of S-Farn-Me-PalmS KRAS4A, S-Farn-Me PalmS NRAS, S-Farn-Me-2xPalmS HRAS, S-Farn-Me KRAS4B
  S-Farn-Me-PalmS KRAS4A: with S-farnesyl-L-cysteine methyl ester at 186, S-palmitoyl-L-cysteine at 180
  S-Farn-Me PalmS NRAS: with S-farnesyl-L-cysteine methyl ester at 186, S-palmitoyl-L-cysteine at 181
  S-Farn-Me-2xPalmS HRAS: with S-farnesyl-L-cysteine methyl ester at 186, S-palmitoyl-L-cysteine at 181, S-palmitoyl-L-cysteine at 184
  S-Farn-Me KRAS4B: with S-farnesyl-L-cysteine methyl ester at 185
  p21 RAS:GTP = complex of GTP, mature p21 RAS
References, PMID: 1898771, 28778966, 25781681, 22750304
Follows, from another pathway: mature p21 RAS binds GDP
Leads to: step 2

(2) RAS intrinsic GTPase activity hydrolyzes GTP to GDP
Reaction: p21 RAS:GTP → p21 RAS:GDP
Takes place in: plasma membrane
Catalyst: p21 RAS:GTP, GTPase activity (active unit: RAS) (EC 3.6.5.-)
RAS proteins have weak intrinsic GTPase activity in the absence of other effectors (Gibbs et al, 1984; reviewed in Pylayeva-Gupta et al, 2011). Nucleotide attack is mediated by residue Q61 and facilitated by van der Waals bonds contributed by glycine residues at position 12 and 13; these three residues account for the majority of oncogenic and pathogenic mutations found in RAS proteins (reviewed in Prior et al, 2012). GAP proteins stimulate the intrinsic GTPase activity of RAS proteins by inserting an arginine residue into the active site, which contributes to proper positioning of the critical Q61 RAS residue (reviewed in King et al, 2013).
References, PMID: 21993244, 6148751, 23443682, 22589270
Leads to: step 1

(3) RAS GEFs promote RAS nucleotide exchange
Reaction: p21 RAS:GDP [plasma membrane] + GTP [cytosol] → GDP [cytosol] + p21 RAS:GTP [plasma membrane]
Catalyst: RAS GEFs [cytosol], guanyl-nucleotide exchange factor activity
The human genome is predicted to encode 27 RAS guanine nucleotide exchange factors (GEFs) that promote the exchange of GDP for GTP on membrane-associated RAS in response to RAS-MAPK pathway activation by growth factors, hormones, cytokines and other stimuli (reviewed in Cherfils and Zeghouf, 2013; Cargnello and Roux, 2011). Nucleotide exchange stimulates a conformational change in RAS to facilitate its interaction with RAF, ultimately promoting the phosphorylation of downstream effectors MAPK3 and MAPK1 (also known as ERK1 and ERK2) (reviewed in Cseh et al, 2014; Vigil et al, 2010).
Where:
  RAS GEFs = any of Activated FGFR1:p-FRS2:GRB2:SOS1, Activated FGFR1:p-SHC1:GRB2:SOS1, Activated FGFR2:p-FRS:GRB2:SOS1, Activated FGFR2:pY-SHC1:GRB2:SOS1, Activated FGFR3:p-FRS:GRB2:SOS1, Activated FGFR3:pY-SHC1:GRB2:SOS1, Activated FGFR4:p-FRS2:GRB2:SOS1, Activated FGFR4:pY-SHC1:GRB2:SOS1, Grb2:Sos:pFAK bound to NCAM1:pFyn, GRB2:SOS1:P-ERBB2:P-ERBB4, GRB2:SOS1:p-Y349,350-SHC1:Phosphorylated ERBB2 heterodimers, GRB2:SOS1:p-Y349,350-SHC1:p-ERBB4, GRB2:SOS1:P-ERBB2:P-EGFR, GRB2-1:SOS1:p-Y-IRS1,p-Y-IRS2, GRB2-1:SOS1:p-Y427-SHC1, p-5Y-LAT:p-SHC1:GRB2:SOS1, GRB2:SOS-EGF-Phospho-EGFR dimer, GRB2:SOS-Phospho-SHC:EGF:Phospho-EGFR dimer, GRB2:SOS1:HB-EGF:p-6Y-EGFR, PDGF:Phospho-PDGF receptor dimer:Grb2:Sos1, SOS-1 bound to Tie2:Grb2, p-RASGRP1,3:DAG, GRB2:SOS1:p-KIT complex, Gly,D-Ser:L-Glu:GRIN1:GRIN2B NMDA receptor:RASGRF1 oligomer:CALM1:4xCa2+, Interleukin receptor complexes with activated SHC1:GRB2:SOS1, GRB2-1:SOS1:p-Y-SHC, RAPGEF2, RASGEF1A, RasGRF2, RASGRP1, RASGRP4, 2x p-5Y-RET:GDNF:GFRA complexes:p-Y349,Y350,Y427-SHC1:GRB2-1:SOS1, 2x p-5Y-RET:GDNF:GFRA complexes:GRB2-1:SOS1, HGF:p-4Y-MET dimer:p-Y317-SHC1-2:GRB2:SOS1, HGF:p-4Y-MET dimer:RANBP9:SOS1, HGF:p-4Y-MET dimer:GRB2-1:SOS1, Active FLT3:GRB2:SOS1
  Activated FGFR1:p-FRS2:GRB2:SOS1 = complex of GRB2-1:SOS1, Activated FGFR1:p-FRS
  GRB2-1:SOS1 = complex of GRB2-1, SOS1
  Activated FGFR1:p-FRS = any of Activated FGFR1:p-FRS2, Activated FGFR1:p-FRS3
  Activated FGFR1:p-FRS2 = complex of Activated FGFR1, p-6Y-FRS2(1-508)
  Activated FGFR1 = any of Activated FGFR1b homodimer, Activated FGFR1c homodimer, Activated FGFR1c bound to FGF23:Klotho
  Activated FGFR1b homodimer = complex of HS, p-8Y-FGFR1b dimer, 2 FGFR1b-binding FGFs
  HS = heparan sulfate
  p-8Y-FGFR1b dimer = complex of 2 p-8Y-FGFR1b
  p-8Y-FGFR1b: with O4'-phospho-L-tyrosine at 463, O4'-phospho-L-tyrosine at 583, O4'-phospho-L-tyrosine at 585, O4'-phospho-L-tyrosine at 653, O4'-phospho-L-tyrosine at 654, O4'-phospho-L-tyrosine at 730, O4'-phospho-L-tyrosine at 766, O4'-phospho-L-tyrosine at 776
  FGFR1b-binding FGFs = any of FGF1, FGF2(143-288), FGF3, FGF10, FGF22
  Activated FGFR1c homodimer = complex of 2 FGFR1c-binding FGFs, HS, 2 p-8Y-FGFR1c
  FGFR1c-binding FGFs = any of FGF1, FGF2(143-288), FGF4, FGF5-1, FGF6, FGF8-1, FGF9, FGF17-1, FGF20, GalNAc-T178-FGF23(25-251)
  GalNAc-T178-FGF23(25-251): with O-(N-acetylamino)galactosyl-L-threonine at 178
  p-8Y-FGFR1c: with O4'-phospho-L-tyrosine at 463, O4'-phospho-L-tyrosine at 583, O4'-phospho-L-tyrosine at 585, O4'-phospho-L-tyrosine at 653, O4'-phospho-L-tyrosine at 654, O4'-phospho-L-tyrosine at 730, O4'-phospho-L-tyrosine at 766, O4'-phospho-L-tyrosine at 776
  Activated FGFR1c bound to FGF23:Klotho = complex of 2 Klotho bound to FGF23, HS, 2 p-8Y-FGFR1c
  Klotho bound to FGF23 = complex of FGF23(25-251), Klotho homodimer
  Klotho homodimer = complex of 2 Klotho
  Klotho = any of Membrane-bound Klotho homodimer, Secreted Klotho homodimer
  Membrane-bound Klotho homodimer = complex of 2 KL-1
  Secreted Klotho homodimer = complex of 2 KL-2
  p-6Y-FRS2(1-508): with O4'-phospho-L-tyrosine at 436, O4'-phospho-L-tyrosine at 196, O4'-phospho-L-tyrosine at 306, O4'-phospho-L-tyrosine at 349, O4'-phospho-L-tyrosine at 392, O4'-phospho-L-tyrosine at 471
  Activated FGFR1:p-FRS3 = complex of p-5Y-FRS3, Activated FGFR1
  p-5Y-FRS3: with O4'-phospho-L-tyrosine at 192, O4'-phospho-L-tyrosine at 287, O4'-phospho-L-tyrosine at 322, O4'-phospho-L-tyrosine at 417, O4'-phospho-L-tyrosine at 455
  Activated FGFR1:p-SHC1:GRB2:SOS1 = complex of GRB2-1:SOS1, Activated FGFR1:p-SHC1
  Activated FGFR1:p-SHC1 = complex of p-SHC1 p46,p52, Activated FGFR1
  p-SHC1 p46,p52 = any of p-Y194,Y195,Y272-SHC1-3, p-Y239,Y240,Y317-SHC1-2
  p-Y194,Y195,Y272-SHC1-3: with O4'-phospho-L-tyrosine at 194, O4'-phospho-L-tyrosine at 195, O4'-phospho-L-tyrosine at 272
  p-Y239,Y240,Y317-SHC1-2: with O4'-phospho-L-tyrosine at 239, O4'-phospho-L-tyrosine at 240, O4'-phospho-L-tyrosine at 317
  Activated FGFR2:p-FRS:GRB2:SOS1 = complex of GRB2-1:SOS1, Activated FGFR2:p-FRS
  Activated FGFR2:p-FRS = any of Activated FGFR2:p-FRS2, Activated FGFR2:p-FRS3
  Activated FGFR2:p-FRS2 = complex of p-6Y-FRS2(1-508), Activated FGFR2
  Activated FGFR2 = any of Activated FGFR2b homodimer bound to FGF, Activated FGFR2c homodimer bound to FGF
  Activated FGFR2b homodimer bound to FGF = any of Activated FGFR2b long homodimer, Activated FGFR2b short homodimer bound to FGF
  Activated FGFR2b long homodimer = complex of 2 p-8Y-FGFR2-3, 2 FGFR2b-binding FGFs, HS
  p-8Y-FGFR2-3: with O4'-phospho-L-tyrosine at 467, O4'-phospho-L-tyrosine at 587, O4'-phospho-L-tyrosine at 589, O4'-phospho-L-tyrosine at 657, O4'-phospho-L-tyrosine at 658, O4'-phospho-L-tyrosine at 734, O4'-phospho-L-tyrosine at 770, O4'-phospho-L-tyrosine at 780
  FGFR2b-binding FGFs = any of FGF1, FGF3, FGF7, FGF10, FGF22
  Activated FGFR2b short homodimer bound to FGF = complex of 2 FGFR2b-binding FGFs, 2 p-8Y-FGFR2-18, HS
  p-8Y-FGFR2-18: with O4'-phospho-L-tyrosine at 465, O4'-phospho-L-tyrosine at 585, O4'-phospho-L-tyrosine at 587, O4'-phospho-L-tyrosine at 655, O4'-phospho-L-tyrosine at 656, O4'-phospho-L-tyrosine at 732, O4'-phospho-L-tyrosine at 768, O4'-phospho-L-tyrosine at 777
  Activated FGFR2c homodimer bound to FGF = any of Activated FGFR2c long homodimer, Activated FGFR2c short homodimer bound to FGF
  Activated FGFR2c long homodimer = complex of 2 p-8Y-FGFR2c long, HS, 2 FGFR2c-binding FGFs
  p-8Y-FGFR2c long: with O4'-phospho-L-tyrosine at 466, O4'-phospho-L-tyrosine at 586, O4'-phospho-L-tyrosine at 588, O4'-phospho-L-tyrosine at 656, O4'-phospho-L-tyrosine at 657, O4'-phospho-L-tyrosine at 733, O4'-phospho-L-tyrosine at 769, O4'-phospho-L-tyrosine at 779
  FGFR2c-binding FGFs = any of FGF1, FGF2(143-288), FGF4, FGF5-1, FGF6, FGF8-1, FGF9, FGF16, FGF17-1, FGF18, FGF20, GalNAc-T178-FGF23(25-251)
  Activated FGFR2c short homodimer bound to FGF = complex of 2 p-8Y-FGFR2-5, HS, 2 FGFR2c-binding FGFs
  p-8Y-FGFR2-5: with O4'-phospho-L-tyrosine at 464, O4'-phospho-L-tyrosine at 584, O4'-phospho-L-tyrosine at 586, O4'-phospho-L-tyrosine at 654, O4'-phospho-L-tyrosine at 655, O4'-phospho-L-tyrosine at 731, O4'-phospho-L-tyrosine at 767, O4'-phospho-L-tyrosine at 777
  Activated FGFR2:p-FRS3 = complex of p-5Y-FRS3, Activated FGFR2
  Activated FGFR2:pY-SHC1:GRB2:SOS1 = complex of GRB2-1:SOS1, Activated FGFR2:pY-SHC1
  Activated FGFR2:pY-SHC1 = complex of p-SHC1 p46,p52, Activated FGFR2
  Activated FGFR3:p-FRS:GRB2:SOS1 = complex of GRB2-1:SOS1, Activated FGFR3:p-FRS
  Activated FGFR3:p-FRS = any of Activated FGFR3:p-FRS2, Activated FGFR3:p-FRS3
  Activated FGFR3:p-FRS2 = complex of Activated FGFR3, p-6Y-FRS2(1-508)
  Activated FGFR3 = any of Activated FGFR3b homodimer, Activated FGFR3c homodimer
  Activated FGFR3b homodimer = complex of 2 FGFR3b-binding FGFs, HS, 2 p-6Y-FGFR3b
  FGFR3b-binding FGFs = any of FGF1, FGF8-1, FGF9, FGF17-1, FGF18, FGF20
  p-6Y-FGFR3b: with O4'-phospho-L-tyrosine at 579, O4'-phospho-L-tyrosine at 649, O4'-phospho-L-tyrosine at 650, O4'-phospho-L-tyrosine at 726, O4'-phospho-L-tyrosine at 762, O4'-phospho-L-tyrosine at 772
  Activated FGFR3c homodimer = complex of 2 FGFR3c-binding FGFs, HS, 2 p-6Y-FGFR3c
  FGFR3c-binding FGFs = any of FGF1, FGF2(143-288), FGF4, FGF5-1, FGF8-1, FGF9, FGF16, FGF17-1, FGF18, FGF20, GalNAc-T178-FGF23(25-251)
  p-6Y-FGFR3c: with O4'-phospho-L-tyrosine at 577, O4'-phospho-L-tyrosine at 647, O4'-phospho-L-tyrosine at 648, O4'-phospho-L-tyrosine at 724, O4'-phospho-L-tyrosine at 760, O4'-phospho-L-tyrosine at 770
  Activated FGFR3:p-FRS3 = complex of Activated FGFR3, p-5Y-FRS3
  Activated FGFR3:pY-SHC1:GRB2:SOS1 = complex of GRB2-1:SOS1, Activated FGFR3:pY-SHC1
  Activated FGFR3:pY-SHC1 = complex of Activated FGFR3, p-SHC1 p46,p52
  Activated FGFR4:p-FRS2:GRB2:SOS1 = complex of GRB2-1:SOS1, Activated FGFR4:p-FRS
  Activated FGFR4:p-FRS = any of Activated FGFR4:p-FRS2, Activated FGFR4:p-FRS3
  Activated FGFR4:p-FRS2 = complex of p-6Y-FRS2(1-508), Activated FGFR4
  Activated FGFR4 = any of Activated FGFR4 homodimer, Activated FGFR4 bound to FGF19:BetaKlotho
  Activated FGFR4 homodimer = complex of 2 FGFR4-binding FGFs, 2 p-5Y-FGFR4, HS
  FGFR4-binding FGFs = any of FGF1, FGF2(143-288), FGF4, FGF6, FGF8-1, FGF9, FGF16, FGF17-1, FGF18, FGF19, FGF20, GalNAc-T178-FGF23(25-251)
  p-5Y-FGFR4: with O4'-phospho-L-tyrosine at 643, O4'-phospho-L-tyrosine at 642, O4'-phospho-L-tyrosine at 719, O4'-phospho-L-tyrosine at 754, O4'-phospho-L-tyrosine at 764
  Activated FGFR4 bound to FGF19:BetaKlotho = complex of 2 KLB, 2 FGF19, 2 p-5Y-FGFR4
  Activated FGFR4:p-FRS3 = complex of p-5Y-FRS3, Activated FGFR4
  Activated FGFR4:pY-SHC1:GRB2:SOS1 = complex of GRB2-1:SOS1, Activated FGFR4:pY-SHC1
  Activated FGFR4:pY-SHC1 = complex of p-SHC1 p46,p52, Activated FGFR4
  Grb2:Sos:pFAK bound to NCAM1:pFyn = complex of pFAK:Grb2:Sos, NCAM1 complexed with pFyn-Y420
  pFAK:Grb2:Sos = complex of GRB2-1, p-6Y-PTK2, SOS1
  p-6Y-PTK2: with O4'-phospho-L-tyrosine at 397, O4'-phospho-L-tyrosine at 576, O4'-phospho-L-tyrosine at 577, O4'-phospho-L-tyrosine at 861, O4'-phospho-L-tyrosine at 925, O4'-phospho-L-tyrosine at 407
  NCAM1 complexed with pFyn-Y420 = complex of PTPRA, SPTA:SPTB, NCAM:pFyn-Y420
  SPTA:SPTB = complex of Spectrin alpha chain, Spectrin beta chain
  Spectrin alpha chain = any of SPTA1, SPTAN1
  Spectrin beta chain = any of SPTB, SPTBN1, SPTBN2, SPTBN4, SPTBN5
  NCAM:pFyn-Y420 = complex of NCAM1:NCAM1 trans-homotetramer, p-Y420-FYN
  NCAM1:NCAM1 trans-homotetramer = complex of 2 NCAM1 cis-homodimer
  NCAM1 cis-homodimer = complex of 2 NCAM1
  p-Y420-FYN: with O4'-phospho-L-tyrosine at 420
  GRB2:SOS1:P-ERBB2:P-ERBB4 = complex of GRB2-1:SOS1, Phosphorylated ERBB2:ERBB4 heterodimers
  Phosphorylated ERBB2:ERBB4 heterodimers = any of Phosphorylated ERBB2:ERBB4cyt1 heterodimers, Phosphorylated ERBB2:ERBB4cyt2 heterodimers
  Phosphorylated ERBB2:ERBB4cyt1 heterodimers = any of NRGs/EGFLs:p-ERBB4cyt1:p-6Y-ERBB2, NRGs/EGFLs:p-ERBB4cyt1:p-7Y-ERBB2
  NRGs/EGFLs:p-ERBB4cyt1:p-6Y-ERBB2 = complex of NRGs/EGF-like ligands:p-ERBB4cyt1, p-6Y-ERBB2
  NRGs/EGF-like ligands:p-ERBB4cyt1 = complex of p-ERBB4cyt1, NRGs/EGF-like ligands
  p-ERBB4cyt1 = any of p-ERBB4 JM-A CYT-1, p-ERBB4 JM-B CYT-1
  p-ERBB4 JM-A CYT-1: with O4'-phospho-L-tyrosine at 1056, O4'-phospho-L-tyrosine at 1188, O4'-phospho-L-tyrosine at 1242
  p-ERBB4 JM-B CYT-1: with O4'-phospho-L-tyrosine at 1046, O4'-phospho-L-tyrosine at 1178, O4'-phospho-L-tyrosine at 1232
  NRGs/EGF-like ligands = any of EGF-like growth factors, NRG1/2/3/4
  EGF-like growth factors = any of BTC(32-111), EREG(63-108), HBEGF(63-148)
  NRG1/2/3/4 = any of NRG1, NRG4, NRG2, NRG3
  p-6Y-ERBB2: with O4'-phospho-L-tyrosine at 1023, O4'-phospho-L-tyrosine at 1139, O4'-phospho-L-tyrosine at 1196, O4'-phospho-L-tyrosine at 1221, O4'-phospho-L-tyrosine at 1222, O4'-phospho-L-tyrosine at 1248
  NRGs/EGFLs:p-ERBB4cyt1:p-7Y-ERBB2 = complex of NRGs/EGF-like ligands:p-ERBB4cyt1, p-7Y-ERBB2
  p-7Y-ERBB2: with O4'-phospho-L-tyrosine at 1023, O4'-phospho-L-tyrosine at 1139, O4'-phospho-L-tyrosine at 1196, O4'-phospho-L-tyrosine at 1221, O4'-phospho-L-tyrosine at 1222, O4'-phospho-L-tyrosine at 1248, O4'-phospho-L-tyrosine at 877
  Phosphorylated ERBB2:ERBB4cyt2 heterodimers = any of NRGs/EGFLs:p-ERBB4cyt2:p-6Y-ERBB2, NRGs/EGFLs:p-ERBB4cyt2:p-7Y-ERBB2
  NRGs/EGFLs:p-ERBB4cyt2:p-6Y-ERBB2 = complex of NRGs/EGF-like ligands:p-ERBB4cyt2, p-6Y-ERBB2
  NRGs/EGF-like ligands:p-ERBB4cyt2 = complex of p-Y1172,Y1226-ERBB4 JM-A CYT-2 isoform, NRGs/EGF-like ligands
  p-Y1172,Y1226-ERBB4 JM-A CYT-2 isoform: with O4'-phospho-L-tyrosine at 1172, O4'-phospho-L-tyrosine at 1226
  NRGs/EGFLs:p-ERBB4cyt2:p-7Y-ERBB2 = complex of NRGs/EGF-like ligands:p-ERBB4cyt2, p-7Y-ERBB2
  GRB2:SOS1:p-Y349,350-SHC1:Phosphorylated ERBB2 heterodimers = complex of p-Y349,350-SHC1:Phosphorylated ERBB2 heterodimers, GRB2-1:SOS1
  p-Y349,350-SHC1:Phosphorylated ERBB2 heterodimers = complex of p-ERBB2 heterodimers, p-Y349,Y350-SHC1
  p-ERBB2 heterodimers = any of p-6Y-ERBB2 heterodimers, Autophosphorylated p-Y877-ERBB2 heterodimers
  p-6Y-ERBB2 heterodimers = any of EGF:p-6Y-EGFR:p-6Y,Y1112-ERBB2, NRG1/2:p-10Y-ERBB3:p-Y-ERBB2, NRGs/EGFLs:p-ERBB4:p-6Y-ERBB2
  EGF:p-6Y-EGFR:p-6Y,Y1112-ERBB2 = complex of EGF:p-6Y-EGFR, p-6Y,Y1112-ERBB2
  EGF:p-6Y-EGFR = complex of p-6Y-EGFR, EGF
  p-6Y-EGFR: with O4'-phospho-L-tyrosine at 1016, O4'-phospho-L-tyrosine at 1069, O4'-phospho-L-tyrosine at 1092, O4'-phospho-L-tyrosine at 1110, O4'-phospho-L-tyrosine at 1172, O4'-phospho-L-tyrosine at 1197
  p-6Y,Y1112-ERBB2: with O4'-phospho-L-tyrosine at 1023, O4'-phospho-L-tyrosine at 1112, O4'-phospho-L-tyrosine at 1139, O4'-phospho-L-tyrosine at 1196, O4'-phospho-L-tyrosine at 1221, O4'-phospho-L-tyrosine at 1222, O4'-phospho-L-tyrosine at 1248
  NRG1/2:p-10Y-ERBB3:p-Y-ERBB2 = complex of p-Y-ERBB2, NRG1/2:p-10Y-ERBB3
  p-Y-ERBB2: with O4'-phospho-L-tyrosine
  NRG1/2:p-10Y-ERBB3 = complex of NRG1/2, p-ERBB3
  NRG1/2 = any of NRG2, NRG1
  NRG1 = any of NRG1, NRG1-10
  p-ERBB3: with O4'-phospho-L-tyrosine at 1328, O4'-phospho-L-tyrosine at 1054, O4'-phospho-L-tyrosine at 1197, O4'-phospho-L-tyrosine at 1199, O4'-phospho-L-tyrosine at 1222, O4'-phospho-L-tyrosine at 1224, O4'-phospho-L-tyrosine at 1260, O4'-phospho-L-tyrosine at 1262, O4'-phospho-L-tyrosine at 1276, O4'-phospho-L-tyrosine at 1289
  NRGs/EGFLs:p-ERBB4:p-6Y-ERBB2 = any of NRGs/EGFLs:p-ERBB4cyt2:p-6Y-ERBB2, NRGs/EGFLs:p-ERBB4cyt1:p-6Y-ERBB2
  Autophosphorylated p-Y877-ERBB2 heterodimers = any of EGF:p-6Y-EGFR:p-7Y,Y1112-ERBB2, NRG1/2:p-10Y-ERBB3:p-Y,877-ERBB2, NRGs/EGFLs:p-ERBB4:p-7Y-ERBB2
  EGF:p-6Y-EGFR:p-7Y,Y1112-ERBB2 = complex of EGF:p-6Y-EGFR, p-7Y,Y1112-ERBB2
  p-7Y,Y1112-ERBB2: with O4'-phospho-L-tyrosine at 1023, O4'-phospho-L-tyrosine at 1112, O4'-phospho-L-tyrosine at 1139, O4'-phospho-L-tyrosine at 1196, O4'-phospho-L-tyrosine at 1221, O4'-phospho-L-tyrosine at 1222, O4'-phospho-L-tyrosine at 1248, O4'-phospho-L-tyrosine at 877
  NRG1/2:p-10Y-ERBB3:p-Y,877-ERBB2 = complex of NRG1/2:p-10Y-ERBB3, p-Y,Y877-ERBB2
  p-Y,Y877-ERBB2: with O4'-phospho-L-tyrosine, O4'-phospho-L-tyrosine at 877
  NRGs/EGFLs:p-ERBB4:p-7Y-ERBB2 = any of NRGs/EGFLs:p-ERBB4cyt1:p-7Y-ERBB2, NRGs/EGFLs:p-ERBB4cyt2:p-7Y-ERBB2
  p-Y349,Y350-SHC1: with O4'-phospho-L-tyrosine at 349, O4'-phospho-L-tyrosine at 350
  GRB2:SOS1:p-Y349,350-SHC1:p-ERBB4 = complex of GRB2-1:SOS1, p-Y349,350-SHC1:p-ERBB4
  p-Y349,350-SHC1:p-ERBB4 = complex of p-Y349,Y350-SHC1, p-ERBB4 homodimers
  p-ERBB4 homodimers = any of p-ERBB4jmAcyt2 homodimer, p-ERBB4cyt1 homodimers
  p-ERBB4jmAcyt2 homodimer = complex of 2 NRGs/EGF-like ligands:p-ERBB4cyt2
  p-ERBB4cyt1 homodimers = any of p-ERBB4jmAcyt1, p-ERBB4jmBcyt1
  p-ERBB4jmAcyt1 = complex of 2 NRGs/EGF-like ligands:P-ERBB4jmAcyt1
  NRGs/EGF-like ligands:P-ERBB4jmAcyt1 = complex of NRGs/EGF-like ligands, p-ERBB4 JM-A CYT-1
  p-ERBB4jmBcyt1 = complex of 2 NRGs/EGF-like ligands:P-ERBB4jmBcyt1
  NRGs/EGF-like ligands:P-ERBB4jmBcyt1 = complex of NRGs/EGF-like ligands, p-ERBB4 JM-B CYT-1
  GRB2:SOS1:P-ERBB2:P-EGFR = complex of GRB2-1:SOS1, Phosphorylated ERBB2:EGFR heterodimers
  Phosphorylated ERBB2:EGFR heterodimers = any of EGF:p-6Y-EGFR:p-6Y,Y1112-ERBB2, EGF:p-6Y-EGFR:p-7Y,Y1112-ERBB2
  GRB2-1:SOS1:p-Y-IRS1,p-Y-IRS2 = complex of GRB2-1:SOS1, p-Y-IRS1,p-Y-IRS2
  p-Y-IRS1,p-Y-IRS2 = any of p-Y-IRS1, p-Y-IRS2
  p-Y-IRS1: with O4'-phospho-L-tyrosine
  p-Y-IRS2: with O4'-phospho-L-tyrosine
  GRB2-1:SOS1:p-Y427-SHC1 = complex of GRB2-1:SOS1, p-Y427-SHC1
  p-Y427-SHC1: with O4'-phospho-L-tyrosine at 427
  p-5Y-LAT:p-SHC1:GRB2:SOS1 = complex of p-SHC1:GRB2:SOS, p-5Y-LAT-2
  p-SHC1:GRB2:SOS = complex of p-Y239,Y240,Y317-SHC1-2, GRB2-1:SOS1
  p-5Y-LAT-2: with O4'-phospho-L-tyrosine at 127, O4'-phospho-L-tyrosine at 132, O4'-phospho-L-tyrosine at 171, O4'-phospho-L-tyrosine at 191, O4'-phospho-L-tyrosine at 226
  GRB2:SOS-EGF-Phospho-EGFR dimer = complex of GRB2-1:SOS1, EGF-like ligands:p-6Y EGFR dimer
  EGF-like ligands:p-6Y EGFR dimer = complex of 2 EGF-like ligands, 2 p-6Y-EGFR
  EGF-like ligands = any of EGF, TGFA(40-89), AREG(101-187), EPGN(23-154), BTC(32-111), EREG(63-108), HBEGF(63-148)
  GRB2:SOS-Phospho-SHC:EGF:Phospho-EGFR dimer = complex of GRB2-1:SOS1, EGF:Phospho-EGFR:Phospho-SHC
  EGF:Phospho-EGFR:Phospho-SHC = complex of p-Y349,Y350-SHC1, EGF-like ligands:p-6Y EGFR dimer
  GRB2:SOS1:HB-EGF:p-6Y-EGFR = complex of GRB2-1:SOS1, HB-EGF:p-6Y-EGFR dimer
  HB-EGF:p-6Y-EGFR dimer = complex of 2 HB-EGF:p-6Y-EGFR
  HB-EGF:p-6Y-EGFR = complex of HBEGF(63-148), p-6Y-EGFR
  PDGF:Phospho-PDGF receptor dimer:Grb2:Sos1 = complex of PDGF:Phospho-PDGF receptor dimer, GRB2-1:SOS1
  PDGF:Phospho-PDGF receptor dimer = complex of Phospho- PDGF receptor dimer, Active PDGF dimers (AA, AB, BB)
  Phospho- PDGF receptor dimer = any of Phospho-alpha receptor homodimer, Phospho-alpha-Phospho-beta receptor heterodimer, Phospho-beta receptor homodimer
  Phospho-alpha receptor homodimer = complex of 2 p-11Y-PDGFRA
  p-11Y-PDGFRA: with O4'-phospho-L-tyrosine at 1018, O4'-phospho-L-tyrosine at 572, O4'-phospho-L-tyrosine at 574, O4'-phospho-L-tyrosine at 720, O4'-phospho-L-tyrosine at 731, O4'-phospho-L-tyrosine at 742, O4'-phospho-L-tyrosine at 754, O4'-phospho-L-tyrosine at 762, O4'-phospho-L-tyrosine at 768, O4'-phospho-L-tyrosine at 988, O4'-phospho-L-tyrosine at 849
  Phospho-alpha-Phospho-beta receptor heterodimer = complex of p-11Y-PDGFRA, p-12Y-PDGFRB
  p-12Y-PDGFRB: with O4'-phospho-L-tyrosine at 1009, O4'-phospho-L-tyrosine at 1021, O4'-phospho-L-tyrosine at 579, O4'-phospho-L-tyrosine at 581, O4'-phospho-L-tyrosine at 716, O4'-phospho-L-tyrosine at 740, O4'-phospho-L-tyrosine at 751, O4'-phospho-L-tyrosine at 763, O4'-phospho-L-tyrosine at 771, O4'-phospho-L-tyrosine at 775, O4'-phospho-L-tyrosine at 778, O4'-phospho-L-tyrosine at 857
  Phospho-beta receptor homodimer = complex of 2 p-12Y-PDGFRB
  Active PDGF dimers (AA, AB, BB) = any of active PDGF-AA dimer, active PDGF-BB dimer, PDGF A/B heterodimer
  active PDGF-AA dimer = complex of 2 Active platelet-derived growth factor A chain isoforms
  Active platelet-derived growth factor A chain isoforms = any of PDGFA-1, PDGFA-2
  active PDGF-BB dimer = complex of 2 Processed PDGF-B
  Processed PDGF-B = any of PDGFB (82-190), PDGFB(82-241)
  PDGF A/B heterodimer = complex of PDGFA-2, PDGFB (82-190)
  SOS-1 bound to Tie2:Grb2 = complex of Grb2 bound to Tie2, SOS1
  Grb2 bound to Tie2 = complex of ANGPT1:p-5Y,S119-TEK, GRB2-1
  ANGPT1:p-5Y,S119-TEK = complex of ANGPT1, p-5Y,S1119-TEK
  p-5Y,S1119-TEK: with O4'-phospho-L-tyrosine at 816, O4'-phospho-L-tyrosine at 992, O4'-phospho-L-tyrosine at 1102, O4'-phospho-L-tyrosine at 1108, O-phospho-L-serine at 1119, O4'-phospho-L-tyrosine at 1113
  p-RASGRP1,3:DAG = complex of DAG, p-RASGRP1,3
  DAG = 1,2-diacyl-sn-glycerol
  p-RASGRP1,3 = any of p-T184-RASGRP1, p-T133-RASGRP3
  p-T184-RASGRP1: with O-phospho-L-threonine at 184
  p-T133-RASGRP3: with O-phospho-L-threonine at 133
  GRB2:SOS1:p-KIT complex = complex of GRB2-1:SOS1, p-KIT complex
  p-KIT complex = complex of 2 p-7Y-KIT, sSCF dimer
  p-7Y-KIT: with O4'-phospho-L-tyrosine at 568, O4'-phospho-L-tyrosine at 570, O4'-phospho-L-tyrosine at 703, O4'-phospho-L-tyrosine at 721, O4'-phospho-L-tyrosine at 730, O4'-phospho-L-tyrosine at 823, O4'-phospho-L-tyrosine at 936
  sSCF dimer = complex of 2 sSCF (KITLG)
  Gly,D-Ser:L-Glu:GRIN1:GRIN2B NMDA receptor:RASGRF1 oligomer:CALM1:4xCa2+ = complex of Gly,D-Ser:L-Glu:GRIN1:GRIN2B NMDA receptors, CALM1:4xCa2+, RASGRF1 oligomer
  Gly,D-Ser:L-Glu:GRIN1:GRIN2B NMDA receptors = complex of 2 L-Glu, 2 Gly,D-Ser, GRIN1:GRIN2B NMDA receptors:PSD proteins
  L-Glu = L-glutamate(1-)
  Gly,D-Ser = any of Gly, D-Ser
  Gly = glycine zwitterion
  D-Ser = D-serine zwitterion
  GRIN1:GRIN2B NMDA receptors:PSD proteins = complex of LRRC7, GRIN1:GRIN2B NMDA receptors:DLG4:DLG1,DLG2,DLG3,DLG4:NEFL:ACTN2, CAMK2 dodecamer
  GRIN1:GRIN2B NMDA receptors:DLG4:DLG1,DLG2,DLG3,DLG4:NEFL:ACTN2 = complex of ACTN2 homodimer, GRIN1:GRIN2B NMDA receptors:DLG4:DLG1,DLG2,DLG3,DLG4:NEFL
  ACTN2 homodimer = complex of 2 ACTN2
  GRIN1:GRIN2B NMDA receptors:DLG4:DLG1,DLG2,DLG3,DLG4:NEFL = complex of GRIN1:GRIN2B NMDA receptors:DLG4:DLG1,DLG2,DLG3,DLG4, NEFL
  GRIN1:GRIN2B NMDA receptors:DLG4:DLG1,DLG2,DLG3,DLG4 = complex of GRIN1:GRIN2B NMDA receptors, DLG4, DLG1,DLG2,DLG3,DLG4
  GRIN1:GRIN2B NMDA receptors = any of NMDAR, GRIN1:GRIN2B:GRIN2D tri-heterotetramer
  NMDAR = complex of 2 GRIN1, 2 GRIN2B
  GRIN1:GRIN2B:GRIN2D tri-heterotetramer = complex of 2 GRIN1, GRIN2D, GRIN2B
  DLG1,DLG2,DLG3,DLG4 = any of DLG1 homotetramer, DLG2, DLG3, DLG4
  DLG1 homotetramer = complex of 4 DLG1
  CAMK2 dodecamer = complex of 12 CAMK2A,CAMK2B,(CAMK2D,CAMK2G)
  CAMK2A,CAMK2B,(CAMK2D,CAMK2G) = any of CAMK2A, CAMK2B, CAMK2D, CAMK2G
  CALM1:4xCa2+ = complex of 4 Ca2+, CALM1
  RASGRF1 oligomer = any of RASGRF1:RASGRF2 heterooligomer, RASGRF1 homooligomer
  RASGRF1:RASGRF2 heterooligomer = complex of 2 RASGRF2, 2 RASGRF1
  RASGRF1 homooligomer = complex of 4 RASGRF1
  Interleukin receptor complexes with activated SHC1:GRB2:SOS1 = complex of 4 GRB2-1:SOS1, Interleukin receptor complexes with activated SHC1
  Interleukin receptor complexes with activated SHC1 = any of IL2:IL2R trimer p-(Y338,392,510)-beta subunit:p-JAK1:JAK3:p-SHC, High affinity binding complex dimers of cytokine receptors using Bc, inactive JAK2, p-(Y593,628)-Bc:p(427,349,350)-SHC1
  IL2:IL2R trimer p-(Y338,392,510)-beta subunit:p-JAK1:JAK3:p-SHC = complex of IL2:IL2R trimer p-(Y338,392,510) beta subunit:p-JAK1:JAK3, p-Y-SHC1
  IL2:IL2R trimer p-(Y338,392,510) beta subunit:p-JAK1:JAK3 = complex of IL2RG:JAK3, p-JAK1 {O4'-phospho-L-tyrosine}, p-Y364,Y418,Y536-IL2RB, IL2, IL2RA
  IL2RG:JAK3 = complex of JAK3, IL2RG
  p-Y364,Y418,Y536-IL2RB: with O4'-phospho-L-tyrosine at 364, O4'-phospho-L-tyrosine at 418, O4'-phospho-L-tyrosine at 536
  p-Y-SHC1: with O4'-phospho-L-tyrosine
  High affinity binding complex dimers of cytokine receptors using Bc, inactive JAK2, p-(Y593,628)-Bc:p(427,349,350)-SHC1 = any of IL3:IL3R active complex, inactive JAK2, phosphorylated Bc:p(Y427,349,350)-SHC1, High affinity GM-CSF receptor complex dimer, inactive JAK2, phosphorylated Bc:p(Y427,349,350)-SHC1, High affinity IL-5 receptor complex dimer, inactive JAK2, phosphorylated Bc:p(Y427,349,350)-SHC1
  IL3:IL3R active complex, inactive JAK2, phosphorylated Bc:p(Y427,349,350)-SHC1 = complex of p-Y349,Y350,Y427-SHC1, IL3:IL3R active complex, JAK2:p-Y593,Y629-IL3RB
  p-Y349,Y350,Y427-SHC1: with O4'-phospho-L-tyrosine at 427, O4'-phospho-L-tyrosine at 349, O4'-phospho-L-tyrosine at 350
  IL3:IL3R active complex, JAK2:p-Y593,Y629-IL3RB = complex of 2 IL3:IL3RA:p-Y593,Y628-IL3RB:JAK2
  IL3:IL3RA:p-Y593,Y628-IL3RB:JAK2 = complex of pY593,Y628-IL3RB:JAK2, IL3:IL3RA
  pY593,Y628-IL3RB:JAK2 = complex of p-Y593,Y628-CSF2RB, JAK2
  p-Y593,Y628-CSF2RB: with O4'-phospho-L-tyrosine at 593, O4'-phospho-L-tyrosine at 628
  IL3:IL3RA = complex of IL3, IL3RA
  High affinity GM-CSF receptor complex dimer, inactive JAK2, phosphorylated Bc:p(Y427,349,350)-SHC1 = complex of p-Y349,Y350,Y427-SHC1, High affinity GM-CSF receptor complex dimer, inactive JAK2, p(Y593, 628)- Bc
  High affinity GM-CSF receptor complex dimer, inactive JAK2, p(Y593, 628)- Bc = complex of 2 GM-CSF:GM-CSF receptor alpha subunit:p(Y593, 628)-Bc:JAK2
  GM-CSF:GM-CSF receptor alpha subunit:p(Y593, 628)-Bc:JAK2 = complex of pY593,Y628-IL3RB:JAK2, GM-CSF:GM-CSF receptor alpha subunit
  GM-CSF:GM-CSF receptor alpha subunit = complex of CSF2, CSF2RA
  High affinity IL-5 receptor complex dimer, inactive JAK2, phosphorylated Bc:p(Y427,349,350)-SHC1 = complex of p-Y349,Y350,Y427-SHC1, High affinity IL-5 receptor complex dimer, inactive JAK2, p(Y593, 628)-Bc
  High affinity IL-5 receptor complex dimer, inactive JAK2, p(Y593, 628)-Bc = complex of 2 IL5 homodimer:IL5RA:p(Y593, 628)-Bc:JAK2
  IL5 homodimer:IL5RA:p(Y593, 628)-Bc:JAK2 = complex of IL5 homodimer:IL5RA, pY593,Y628-IL3RB:JAK2
  IL5 homodimer:IL5RA = complex of IL5 homodimer, IL5RA
  IL5 homodimer = complex of 2 IL5
  GRB2-1:SOS1:p-Y-SHC = complex of GRB2-1:SOS1, p-Y-SHC
  p-Y-SHC = any of p-Y-SHC1, p-Y-SHC2, p-Y-SHC3
  p-Y-SHC2: with O4'-phospho-L-tyrosine
  p-Y-SHC3: with O4'-phospho-L-tyrosine
  2x p-5Y-RET:GDNF:GFRA complexes:p-Y349,Y350,Y427-SHC1:GRB2-1:SOS1 = complex of GRB2-1:SOS1, 2x p-5Y-RET:GDNF:GFRA complexes:p-Y349,Y350,Y427-SHC1
  2x p-5Y-RET:GDNF:GFRA complexes:p-Y349,Y350,Y427-SHC1 = complex of p-Y349,Y350,Y427-SHC1, 2x p-5Y-RET:GDNF:GFRA complexes
  2x p-5Y-RET:GDNF:GFRA complexes = complex of 2 p-5Y-RET:GFRA:GDNF complexes
  p-5Y-RET:GFRA:GDNF complexes = any of p-5Y-RET:GFRA1,GFRA3:ARTN, p-5Y-RET:GFRA1,GFRA2:GDNF,NRTN, p-5Y-RET:GFRA4:PSPN
  p-5Y-RET:GFRA1,GFRA3:ARTN = complex of ARTN, p-5Y-RET:GFRA1,GFRA3
  p-5Y-RET:GFRA1,GFRA3 = complex of GFRA1,GFRA3, p-5Y-RET
  GFRA1,GFRA3 = any of GFRA1, GFRA3
  p-5Y-RET: with O4'-phospho-L-tyrosine at 905, O4'-phospho-L-tyrosine at 981, O4'-phospho-L-tyrosine at 1062, O4'-phospho-L-tyrosine at 1096, O4'-phospho-L-tyrosine at 1015
  p-5Y-RET:GFRA1,GFRA2:GDNF,NRTN = complex of GDNF,NRTN, p-5Y-RET:GFRA1,GFRA2
  GDNF,NRTN = any of GDNF, NRTN
  p-5Y-RET:GFRA1,GFRA2 = complex of GFRA1, GFRA2, p-5Y-RET
  GFRA1, GFRA2 = any of GFRA1, GFRA2
  p-5Y-RET:GFRA4:PSPN = complex of PSPN, p-5Y-RET:GFRA4
  p-5Y-RET:GFRA4 = complex of GFRA4, p-5Y-RET
  2x p-5Y-RET:GDNF:GFRA complexes:GRB2-1:SOS1 = complex of GRB2-1:SOS1, 2x p-5Y-RET:GDNF:GFRA complexes
  HGF:p-4Y-MET dimer:p-Y317-SHC1-2:GRB2:SOS1 = complex of GRB2-1:SOS1, HGF:p-4Y-MET dimer:p-Y317-SHC1-2
  HGF:p-4Y-MET dimer:p-Y317-SHC1-2 = complex of p-Y317-SHC1-2, HGF:p-4Y-MET dimer
  p-Y317-SHC1-2: with O4'-phospho-L-tyrosine at 317
  HGF:p-4Y-MET dimer = complex of 2 HGF dimer:p-4Y-MET
  HGF dimer:p-4Y-MET = complex of p-4Y-MET {O4'-phospho-L-tyrosine at 1234, O4'-phospho-L-tyrosine at 1235, O4'-phospho-L-tyrosine at 1349, O4'-phospho-L-tyrosine at 1356}, HGF dimer
  HGF dimer = complex of HGF(495-728), HGF(32-494)
  HGF:p-4Y-MET dimer:RANBP9:SOS1 = complex of HGF:p-4Y-MET dimer, RANBP9, SOS1
  HGF:p-4Y-MET dimer:GRB2-1:SOS1 = complex of GRB2-1:SOS1, HGF:p-4Y-MET dimer
  Active FLT3:GRB2:SOS1 = complex of Active FLT3: GRB2, SOS1
  Active FLT3: GRB2 = complex of GRB2-1, Active FLT3
  Active FLT3 = complex of 2 Autophosphorylated FLT3, FLT3LG dimer
  Autophosphorylated FLT3: with O4'-phospho-L-tyrosine at 589, O4'-phospho-L-tyrosine at 591, O4'-phospho-L-tyrosine at 599, O4'-phospho-L-tyrosine at 768, O4'-phospho-L-tyrosine at 955, O4'-phospho-L-tyrosine at 969
  FLT3LG dimer = complex of 2 FLT3LG
References, PMID: 21102635, 21372320, 23303910, 24937142
Follows, from another pathway: Interaction of SOS-1 to Tie2 bound Grb2; Activation of RasGRF; SOS binds Grb2 bound to pFAK:NCAM1; 2x p-5Y-RET:GDNF:GFRA complexes:p-Y349,Y350,Y427-SHC1 binds GRB2-1:SOS1; 2x p-5Y-RET:GDNF:GFRA complexes bind GRB2-1:SOS1; RasGRP1 and RasGRP3 binds diacylglycerol and is phosphorylated; Recruitment of GRB2:SOS to p-5Y-LAT; Phosphorylated SHC recruits GRB2:SOS1; GRB2:SOS1 complex binds to EGF:EGFR complex; GRB2:SOS1 binds to phosphorylated SHC1 in complex with EGFR; Activated FGFR1:p-FRS binds GRB2:SOS1; Activated FGFR1:p-SHC1 binds GRB2:SOS1; Activated FGFR2:pFRS binds GRB2:SOS1; Activated FGFR2:p-SHC1 binds GRB2:SOS1; Activated FGFR3:pFRS binds GRB2:SOS1; Activated FGFR3:p-SHC1 binds GRB2:SOS1; Activated FGFR4:p-FRS binds GRB2:SOS1; Activated FGFR4:p-SHC1 binds GRB2:SOS1; GRB2-1:SOS1 binds p-Y427-SHC1; GRB2-1:SOS1 binds p-IRS1,p-IRS2; GRB2:SOS1 complex binds to the active receptor; GRB2:SOS interacts with p-KIT; Recruitment of GRB2:SOS1 to p-SHC1 in complex with phosphorylated ERBB2 heterodimers; GRB2:SOS1 complex binds phosphorylated EGFR:ERBB2 heterodimer; GRB2:SOS1 complex binds phosphorylated ERBB4:ERBB2 heterodimers; RAS guanyl-nucleotide exchange mediated by SOS1 in complex with GRB2 and p-Y349,350-SHC1:p-ERBB4; RAS guanyl nucleotide exchange by MET-bound GRB2:SOS1; RAS guanyl nucleotide exchange by SOS1 associated with RANBP9 and MET; RAS guanyl nucleotide exchange by SOS1 bound to GRB2, SCH1-2 and MET; GRB2:SOS1 binds to HBEGF:p-Y-EGFR
Leads to: step 5, step 4
Leads on, in another pathway, to: "Activator" RAF:YWHAB dimer binds RAS:GTP

(4) RAS:GTP binds PI3K
Reaction: PI3K [cytosol] + p21 RAS:GTP [plasma membrane] → p21 RAS:GTP:PI3K [plasma membrane]
GTP-bound RAS interacts with PI3K through a direct interaction with the 110 kDa catalytic subunit (Sjolander et al, 1991; Rodriguez-Viciana et al, 1994; Rodriguex-Viciana et al, 1996; Pacold et al, 2000; reviewed in Gysin et al, 2011; Castellano and Downward, 2011; Martini et al, 2014). Interaction with RAS stimulates the activity of PI3K by promoting a conformational change and/or mediating recruitment to the plasma membrane, among other possible mechanisms (Pacold et al, 2000; Denley et al, 2008; Zhang et al, 2019). The PI3K signaling pathway contributes to RAS-mediated cellular proliferation and survival and through RAC, contributes to cytoskeletal rearrangements and cell motility (reviewed in Vivanco and Sawyers, 2002; Castellano and Downward, 2011; Martini et al, 2014; Nussinov et al, 2015).
Where:
  PI3K = complex of PI3K-catalytic subunit, PI3K-regulatory subunit
  PI3K-catalytic subunit = any of PIK3CA, PIK3CB
  PI3K-regulatory subunit = any of PIK3R1, PIK3R2
  p21 RAS:GTP:PI3K = complex of PI3K, p21 RAS:GTP
References, PMID: 17998941, 1716764, 12121613, 24897931, 26085527, 11136978, 12094235, 31135801, 21779505, 8665852, 8052307, 21779497

(5) RAS:GTP binds RAL GDS proteins
Reaction: RAL GDS proteins [cytosol] + S-Farn-Me-2xPalmS HRAS:GTP [plasma membrane] → S-Farn-Me_2xPalmS HRAS:GTP:RAL GDS proteins [plasma membrane]
RAL GDS and related family members RGL1, 2 and 3 are small GTPase proteins in the RAS family that act as effectors downstream of HRAS and other RAS proteins (reviewed in Ferro and Trabalzini, 2010; Gentry et al, 2014). RALGDS family members bind to HRAS in the GTP-bound state through the RALGDS Ras binding domains (RBDs) and acts as RAL A and RAL B-specific guanine nuclear exchange factors (GEFs) (Hofer et al, 1994; Spaargen et al, 1994; Kikuchi et al, 1994; Wolthius et al, 1996; Peterson et al, 1996; Shao et al, 2000; Ehrhardt et al, 2001; reviewed in Gentry et al, 2014).
Where:
  RAL GDS proteins = any of RalGDS, RGL1, RGL2, RGL3
  S-Farn-Me-2xPalmS HRAS:GTP = complex of GTP, S-Farn-Me-2xPalmS HRAS
  S-Farn-Me_2xPalmS HRAS:GTP:RAL GDS proteins = complex of RAL GDS proteins, S-Farn-Me-2xPalmS HRAS:GTP
References, PMID: 7809086, 20478380, 8710374, 10869344, 7972015, 7935463, 25219551, 8939933, 11313946

(6) p-T,Y MAPKs dimerize
Reaction: 2 p-T,Y MAPKs → p-ERK dimer
Takes place in: cytosol
Phosphorylated MAPK monomers can dimerize - generally into MAPK1 and MAPK3 homodimers, as the heterodimer is unstable- but the physiological significance of dimerization is unclear (Khokhlatchev et al, 1998; reviewed Rosokoski, 2012b). MAPKs have both cytosolic and nuclear targets and dimerization may be particularly important for MAPK-dependent phosphorylation of cytosolic targets. Phosphorylation of cytosolic MAPK targets appears to happen predominantly in the context of larger scaffolding complexes, and since the scaffolds and cytosolic MAPK substrates contact the same hydrophobic surface of MAPK, dimerization is necessary to allow assembly of a functional complex (Casar et al, 2008; Lidke et al, 2010; reviewed in Casar et al, 2009). Consistent with this, disrupting either MAPK dimerization or the MAPK interaction with the scaffolding protein abrogated proliferation and transformation (Casar et al, 2008). Note that, for simplicity in this diagram, dimerization is shown as happening between free cytosolic monomers of activated MAPK rather than in the context of the scaffolding complex.
Although predominantly cytoplasmic in resting cells, a proportion of activated MAPK translocates to the nucleus upon stimulation where it activates nuclear targets. Despite early studies to the suggesting that dimerization was required for nuclear translocation, a few recent papers have challenged this notion (Lenormand et al, 1993; Chen et al, 1992; Khokhlatchev et al, 1998; Casar et al, 2008; Lidke et al, 2010; Burack and Shaw, 2005; reviewed in Roskoski, 2012b).
Where:
  p-T,Y MAPKs = any of p-T202,Y204-MAPK3, p-T185,Y187-MAPK1
  p-T202,Y204-MAPK3: with O-phospho-L-threonine at 202, O4'-phospho-L-tyrosine at 204
  p-T185,Y187-MAPK1: with O-phospho-L-threonine at 185, O4'-phospho-L-tyrosine at 187
  p-ERK dimer = any of phospho-ERK-1 dimer, p-T185,Y187 MAPK1 dimer
  phospho-ERK-1 dimer = complex of 2 p-T202,Y204-MAPK3
  p-T185,Y187 MAPK1 dimer = complex of 2 p-T185,Y187-MAPK1
References, PMID: 1545823, 9604935, 22569528, 8394845, 19279408, 15546878, 18775330, 19920141
Follows, from another pathway: Dissociation of phosphorylated MAP2Ks and MAPKs; Dissociation of RAS:RAF complex; Dissociation of p-T,Y-MAPK3:MAP2K1; Dissociation of p-T,Y-MAPK1:p-S,T-MAP2K2
Leads to: step 7, step 8
Leads on, in another pathway, to: Activated ERK1/2 threonine-phosphorylates FGFR2-associated FRS2; MAPKs phosphorylate ETS1 and ETS2; p-T,Y MAPK dimers translocate to nucleus; Activated ERKs phosphorylate ERF; PTPN7 binds p-T,Y-MAPK; ERKs phosphorylate RSKs; Cytosolic DUSPs dephosphorylate MAPKs; Activated ERK1/2 threonine-phosphorylates FGFR3-associated FRS2; Activated ERK1/2 threonine-phosphorylates FGFR1-associated FRS2; Activated ERK1/2 threonine-phosphorylates FGFR4-associated FRS2

(7) Phosphorylated MAPKs translocate into the nucleus
Reaction: p-T,Y MAPK monomers and dimers [cytosol] → p-T,Y MAPK monomers and dimers [nucleoplasm]
Inhibitors (-): p-T,Y MAPK monomers and dimers:PEA15 [cytosol] (active unit: PEA15)
After phosphorylation by MAP2Ks, a proportion of activated MAPK translocates into the nucleus where it activates nuclear targets (reviewed in Roskoski, 2012b). MAPKs, which lack a nuclear localization signal (NLS), may 'piggyback' into the nucleus in complex with other nuclear-targeted proteins or may translocate by virtue of interaction with components of the nuclear pore complex (Brunet et al, 1999; Adachi et al, 1999; Matsubayashi et al, 2001; Whitehurst et al, 2002; Khokhlatchev et al, 1998; reviewed in Roskoski, 2012b). Although dimerization of MAPKs was thought to be critical for nuclear translocation, a number of studies have now challenged the physiological relevance of MAPK dimerization and this remains an area of uncertainty (Lenormand et al, 1993; Chen et al, 1992; Casar et al, 2008; Lidke et al, 2010; Burack and Shaw, 2005; reviewed in Casar et al, 2009; Roskoski, 2012b)
Where:
  p-T,Y MAPK monomers and dimers = any of p-ERK dimer, p-T,Y MAPKs
  p-T,Y MAPK monomers and dimers:PEA15 = complex of PEA15, p-T,Y MAPK monomers and dimers
References, PMID: 1545823, 10508167, 22569528, 11546808, 9604935, 9927426, 8394845, 19279408, 15546878, 12032311, 18775330, 19920141
Leads on, in another pathway, to: MAPK3 (ERK1) and MAPK1 (ERK2) phosphorylate CEBPB; c-FOS activation by phospho ERK1/2; Nuclear DUSPs dephosphorylate MAPKs; Activated ERKs phosphorylate RUNX2; Phosphorylated MAPKs phosphorylate ATF-2; ERK1/2/5 activate RSK1/2/3; ERK1/2 activates ELK1; ERK1/2 phosphorylates MSK1

(8) PEA15 binds MAPK monomers and dimers
Reaction: PEA15 + p-T,Y MAPK monomers and dimers → p-T,Y MAPK monomers and dimers:PEA15
Takes place in: cytosol
PEA15 is a cytoplasmic anchor that binds directly to activated MAPKs prevents their translocation into the nucleus (Formstecher et al, 2001; Whitehurst et al, 2004; Hill et al, 2002; Chou et al, 2003). PEA15 also protects phosphorylated MAPKs in the cytoplasm from inactivating dephosphorylation (Mace et al, 2013). In this way, binding of PEA15 promotes phosphorylation of cytoplasmic MAPK targets at the expense of nuclear ones.
References, PMID: 14707138, 23575685, 14506247, 11702783

Members (sub-pathways included) (263): ABHD17A, ABHD17B, ABHD17C, ACTN2, ADRM1, ANGPT1, APBB1IP, ARAF, AREG, ARL2, ARRB1, ARRB2, ARTN, BCL2L1, BRAF, BRAP, BTC, CALM1, CAMK2A, CAMK2B, CAMK2D, CAMK2G, CNKSR1, CNKSR2, CSF2, CSF2RA, CSF2RB, CSK, CUL3, DAB2IP, DLG1, DLG2, DLG3, DLG4, DUSP1, DUSP10, DUSP16, DUSP2, DUSP4, DUSP5, DUSP6, DUSP7, DUSP8, DUSP9, EGF, EGFR, EPGN, ERBB2, ERBB3, ERBB4, EREG, FGA, FGB, FGF1, FGF10, FGF16, FGF17, FGF18, FGF19, FGF2, FGF20, FGF22, FGF23, FGF3, FGF4, FGF5, FGF6, FGF7, FGF8, FGF9, FGFR1, FGFR2, FGFR3, FGFR4, FGG, FLT3, FLT3LG, FN1, FNTA, FNTB, FRS2, FRS3, FYN, GDNF, GFRA1, GFRA2, GFRA3, GFRA4, GOLGA7, GRB2, GRIN1, GRIN2B, GRIN2D, HBEGF, HGF, HRAS, ICMT, IL17RD, IL2, IL2RA, IL2RB, IL2RG, IL3, IL3RA, IL5, IL5RA, IQGAP1, IRS1, IRS2, ITGA2B, ITGB3, JAK1, JAK2, JAK3, KBTBD7, KIT, KITLG, KL, KLB, KRAS, KSR1, KSR2, LAMTOR2, LAMTOR3, LAT, LRRC7, LYPLA1, MAP2K1, MAP2K2, MAP3K11, MAPK1, MAPK12, MAPK3, MARK3, MET, MRAS, NCAM1, NEFL, NF1, NRAS, NRG1, NRG2, NRG3, NRG4, NRTN, PAQR3, PDE6D, PDGFA, PDGFB, PDGFRA, PDGFRB, PEA15, PEBP1, PHB1, PIK3CA, PIK3CB, PIK3R1, PIK3R2, PPP1CB, PPP1CC, PPP2CA, PPP2CB, PPP2R1A, PPP2R1B, PPP2R5A, PPP2R5B, PPP2R5C, PPP2R5D, PPP2R5E, PPP5C, PRKCQ, PRKG2, PSMA1, PSMA2, PSMA3, PSMA4, PSMA5, PSMA6, PSMA7, PSMB1, PSMB2, PSMB3, PSMB4, PSMB5, PSMB6, PSMB7, PSMC1, PSMC2, PSMC3, PSMC4, PSMC5, PSMC6, PSMD1, PSMD11, PSMD12, PSMD13, PSMD14, PSMD2, PSMD3, PSMD6, PSMD7, PSMD8, PSPN, PTK2, PTPN3, PTPN7, PTPRA, RAF1, RALGDS, RANBP9, RAP1A, RAP1B, RAPGEF2, RASA1, RASA2, RASA3, RASA4, RASAL1, RASAL2, RASAL3, RASGEF1A, RASGRF1, RASGRF2, RASGRP1, RASGRP3, RASGRP4, RBX1, RCE1, RET, RGL1, RGL2, RGL3, RPS27A, SEM1, SHC1, SHC2, SHC3, SHOC2, SOS1, SPRED1, SPRED2, SPRED3, SPTA1, SPTAN1, SPTB, SPTBN1, SPTBN2, SPTBN4, SPTBN5, SRC, SYNGAP1, TEK, TGFA, TLN1, UBA52, UBB, UBC, USP17L2, VCL, VWF, WDR83, YWHAB, ZDHHC9

Name of the pathway: RAF/MAP kinase cascade
Reactome R-HSA-5673001; GO: MAPK cascade (GO:0000165)

Parent pathway: ERK1/ERK2 pathway
Contains the pathways:
- RAS processing
- Regulation of RAS by GAPs
- MAP2K and MAPK activation
- RAF activation
- Negative regulation of MAPK pathway

The RAS-RAF-MEK-ERK pathway regulates processes such as proliferation, differentiation, survival, senescence and cell motility in response to growth factors, hormones and cytokines, among others. Binding of these stimuli to receptors in the plasma membrane promotes the GEF-mediated activation of RAS at the plasma membrane and initiates the three-tiered kinase cascade of the conventional MAPK cascades. GTP-bound RAS recruits RAF (the MAPK kinase kinase), and promotes its dimerization and activation (reviewed in Cseh et al, 2014; Roskoski, 2010; McKay and Morrison, 2007; Wellbrock et al, 2004). Activated RAF phosphorylates the MAPK kinase proteins MEK1 and MEK2 (also known as MAP2K1 and MAP2K2), which in turn phophorylate the proline-directed kinases ERK1 and 2 (also known as MAPK3 and MAPK1) (reviewed in Roskoski, 2012a, b; Kryiakis and Avruch, 2012). Activated ERK proteins may undergo dimerization and have identified targets in both the nucleus and the cytosol; consistent with this, a proportion of activated ERK protein relocalizes to the nucleus in response to stimuli (reviewed in Roskoski 2012b; Turjanski et al, 2007; Plotnikov et al, 2010; Cargnello et al, 2011). Although initially seen as a linear cascade originating at the plasma membrane and culminating in the nucleus, the RAS/RAF MAPK cascade is now also known to be activated from various intracellular location. Temporal and spatial specificity of the cascade is achieved in part through the interaction of pathway components with numerous scaffolding proteins (reviewed in McKay and Morrison, 2007; Brown and Sacks, 2009).
The importance of the RAS/RAF MAPK cascade is highlighted by the fact that components of this pathway are mutated with high frequency in a large number of human cancers. Activating mutations in RAS are found in approximately one third of human cancers, while ~8% of tumors express an activated form of BRAF (Roberts and Der, 2007; Davies et al, 2002; Cantwell-Dorris et al, 2011).
References, PMID: 21372320, 17496910, 17496919, 24937142, 20674547, 15520807, 22535895, 22569528, 12068308, 21388974, 19091303, 22177953, 17496923, 21167873